histamine biosynthesis
Source: HumanCyc, through Pathway Commons. Organism: Homo sapiens.
These relations were computed from reaction records, so a cited paper may support only one of the underlying steps.

Binary relations derived from the pathway's reactions:
L-histidine zwitterion is consumed under control of HDC [PMID 22767596].
L-histidine zwitterion is used to produce histaminium.
HDC controls production of histaminium [PMID 1425659, 14466899, 22767596].

Genes (1): HDC
Small molecules (2): L-histidine zwitterion; histaminium